Pathway: L-tryptophan biosynthesis
Organism: Blochmanniella floridana

Class: Amino-acid biosynthesis

Sub-pathway: L-tryptophan from chorismate
Step 5 of 5: Tryptophan synthase alpha chain, gene trpA (Bfl431), UniProt Q7VQZ9, EC 4.2.1.20
  (1S,2R)-1-C-(indol-3-yl)glycerol 3-phosphate + L-serine = D-glyceraldehyde 3-phosphate + L-tryptophan + H2O [RHEA:10532]
  Evidence for the pathway: by sequence model
Step 5 of 5: Tryptophan synthase beta chain, gene trpB (Bfl430), UniProt Q7VR00, EC 4.2.1.20
  (1S,2R)-1-C-(indol-3-yl)glycerol 3-phosphate + L-serine = D-glyceraldehyde 3-phosphate + L-tryptophan + H2O [RHEA:10532]
  Cofactors: pyridoxal 5'-phosphate
  Evidence for the pathway: by sequence model
